OR1I1 (olfactory receptor, family 1, subfamily I, member 1)
Signalling relations curated in SPIKE. Organism: Homo sapiens.

- Member of: Olfactory receptors-F1 (family)